MNXR148564: Fatty acid,reduced-flaboprotein:oxygen oxidoreductase (RH-hydroxylating or -epoxidizing)

Reaction: Reduced flavoprotein (MNXM728241) + O2 (MNXM735438) + Carboxylic acid (MNXM739620) = alpha-Hydroxy fatty acid (MNXM728355) + Oxidized flavoprotein (MNXM729105) + H2O (WATER)
Not balanced or not checked.
EC numbers: 1.14.14.1 (unspecific monooxygenase)

The same reaction in each source database:
- ModelSEED rxn06596 (Fatty acid,reduced-flaboprotein:oxygen oxidoreductase (RH-hydroxylating or -epoxidizing); (RH-hydroxylating or -epoxidizing); Fatty acid,reduced-flaboprotein:oxygen oxidoreductase; R04121): O2 + Carboxylic acid + Reduced flavoprotein = H2O + Oxidized flavoprotein + alpha-Hydroxy fatty acid
